Regulator: 1D-myo-inositol 1,4,5-trisphosphate
Type: small molecule
Organism: Homo sapiens
Identifier: CHEBI:16595

Targets:
1. 1D-myo-inositol 1,4,5-trisphosphate (small molecule) up-regulates the activity of ITPR1 by chemical activation. PMID 24646566
2. 1D-myo-inositol 1,4,5-trisphosphate (small molecule) up-regulates PRKCA by chemical activation. PMID 18593525
3. 1D-myo-inositol 1,4,5-trisphosphate (small molecule) down-regulates the activity of CAPZA1 by chemical inhibition. PMID 12788695
4. 1D-myo-inositol 1,4,5-trisphosphate (small molecule) down-regulates the activity of GSN by chemical inhibition. PMID 12788695